Organism: Shewanella baltica (strain OS223)

Sub-pathway: CTP from UDP
Step 2 of 2: CTP synthase, gene pyrG (Sbal223_1236), UniProt B8E8T0, EC 6.3.4.2
  UTP + L-glutamine + ATP + H2O = CTP + L-glutamate + ADP + phosphate + 2 H(+) [RHEA:26426]
  L-glutamine + H2O = L-glutamate + NH4(+) [RHEA:15889]
  UTP + NH4(+) + ATP = CTP + ADP + phosphate + 2 H(+) [RHEA:16597]
  Regulation: Allosterically activated by GTP, when glutamine is the substrate; GTP has no effect on the reaction when ammonia is the substrate. The allosteric effector GTP functions by stabilizing the protein conformation that binds the tetrahedral intermediate(s) formed during glutamine hydrolysis. Inhibited by the product CTP, via allosteric rather than competitive inhibition.
  Function: Catalyzes the ATP-dependent amination of UTP to CTP with either L-glutamine or ammonia as the source of nitrogen. Regulates intracellular CTP levels through interactions with the four ribonucleotide triphosphates.
  Evidence for the pathway: by sequence model

Pathway: CTP biosynthesis via de novo pathway (pyrimidine metabolism) in Shewanella baltica (strain OS223).
